Pathway figure: Wnt/Beta-catenin signaling pathway
Paper: PMC4261510
Candidate Homo sapiens genes, from OCR of the figure and alias matching: LRP6, LRP5, APC, GSK3B, CCND1, TEF
